Pathway: L-isoleucine biosynthesis
Organism: Actinobacillus pleuropneumoniae serotype 5b (strain L20)

Class: Amino-acid biosynthesis

Sub-pathway: L-isoleucine from 2-oxobutanoate
Step 2 of 4: Ketol-acid reductoisomerase (NADP(+)), gene ilvC (APL_1853), UniProt A3N3E9, EC 1.1.1.86
  (2R)-2,3-dihydroxy-3-methylbutanoate + NADP(+) = (2S)-2-acetolactate + NADPH + H(+) [RHEA:22068]
  (2R,3R)-2,3-dihydroxy-3-methylpentanoate + NADP(+) = (S)-2-ethyl-2-hydroxy-3-oxobutanoate + NADPH + H(+) [RHEA:13493]
  Cofactors: Mg(2+)
  Evidence for the pathway: by sequence model
Step 3 of 4: Dihydroxy-acid dehydratase, gene ilvD (APL_0097), UniProt A3MYG9, EC 4.2.1.9
  (2R)-2,3-dihydroxy-3-methylbutanoate => 3-methyl-2-oxobutanoate + H2O [RHEA:24809]
  (2R,3R)-2,3-dihydroxy-3-methylpentanoate => (S)-3-methyl-2-oxopentanoate + H2O [RHEA:27694]
  Cofactors: [2Fe-2S] cluster, Mg(2+)
  Function: Functions in the biosynthesis of branched-chain amino acids. Catalyzes the dehydration of (2R,3R)-2,3-dihydroxy-3-methylpentanoate (2,3-dihydroxy-3-methylvalerate) into 2-oxo-3-methylpentanoate (2-oxo-3-methylvalerate) and of (2R)-2,3-dihydroxy-3-methylbutanoate (2,3-dihydroxyisovalerate) into 2-oxo-3-methylbutanoate (2-oxoisovalerate), the penultimate precursor to L-isoleucine and L-valine, respectively.
  Evidence for the pathway: by sequence model
